Organism: Homo sapiens
Category: Metabolic

## Summary
Metabolites of Metronidazole are predicted with biotransformer.

## Proteins
Cytochrome P450 3A4 (CYP3A4, P08684)

## Compounds and other labels in the diagram
Liver; Metronidazole

## References
PMID 35536252

Pathway: Metronidazole Predicted Metabolism Pathway new (PW176093)